HABP2 p.G534E variant in patients with family history of thyroid and breast cancer
HABP2 p.G534E variant in patients with family history of thyroid and breast cancer. Maisa Pinheiro, et al. Oncotarget. 2017 Jun 20;8(25):40896-40905. PMC5522276, F2

PPI networks based on mutated genes detected by WES analysis, which were classified as deleterious in at least three dbNSFP pathogenicity predictions, and their interactions partners identified in IID and visualized with NAViGaTOR. Highlighted diamonds represent mutated genes classified according to MSigDB. Squares represent genes enriched for Extracellular Matrix Organization pathway. Pathogenic score and mutation is highlighted by spokes as per legend. (A) Mutated genes identified in the proband 1. (B) Mutated genes identified in the index patient 2.

Automatic matches of the figure's words to Homo sapiens gene names (unchecked): LGALS2, IQSEC1, ZNF197, ULK2, MAPK3, ARL14, OPLAH, NAT10, ARL1, DPEP1, MCAM, HSPA4, PROKR2, DHRS2, SYTL2, TNS1, FKRP, FCHSD1, IARS2, DYSF, DDIT3, RIF1, CITED4, ISM1, XRCC1, RFNG, PKM, ZFHX4, MSH2, NDN, PTPRD, COL24A1, NEK1, TLK2, SEC16A, DARS2, PLXNB2, TTK, TCF3, PCK1, PTPN21, PTPRK, GNAT2, CPZ, CDC27, MYLK, GOLGA4, DNMT3B, ERN2, FLNB, PKP4, VWA2, MYH2, AMHR2, MTA3, MUSK, NKX2-5, CS, LIPG, TRIM24, SKIL, ABCC2, NCF4, OAT
